Pathway figure: Novel glycolate catabolic pathway (red)
Paper: Transgenic Introduction of a Glycolate Oxidative Cycle into A. thaliana Chloroplasts Leads to Growth Improvement. Alexandra Maier, et al. Front Plant Sci. 2012;3:38. PMC3355595, F1

Caption: The photorespiratory carbon and nitrogen cycle (black) of a C3-plant short-circuited by the novel glycolate catabolic pathway (red). The transgenic enzymes introduced into A. thaliana chloroplasts are highlighted in green. DiT1, dicarboxylate translocator 1; DiT2, dicarboxylate translocator 2; CAT, catalase; GDC, glycine decarboxylase; GGAT: glutamate–glyoxylate aminotransferase; GLYK, glycerate kinase; GO, glycolate oxidase; GOGAT, glutamate–oxoglutarate aminotransferase; GS, glutamine synthetase; HPR, hydroxypyruvate reductase; ME, NADP-malic enzyme; MS, malate synthase; PDH, pyruvate dehydrogenase; PGP, phosphoglycolate phosphatase; SGAT, serine–glutamate aminotransferase; SHMT, serine hydroxymethyl transferase.
